salicylate biosynthesis I

Organisms with evidence: Populus trichocarpa, Arabidopsis thaliana, Catharanthus roseus, Cucumis sativus, Nicotiana tabacum
Source: PlantCyc 17.0

Identifier: PWY-6406
Pathway class: Salicylate Biosynthesis
Linked pathways: salicylate -> volatile benzenoid biosynthesis I (ester formation)
Expected taxonomic range: Embryophyta; Bacteria
References: PMID 19996170, 18451262, 9952467, 11734859

Summary:
Salicylate is an aromatic compound that is is common throughout the plant kingdom and is also found in some bacteria. Several bacterial genera utilize salicylate as a building block for low-molecular-weight organic Fe3+ chelators (siderophores), such as yersiniabactin in Yersinia pestis and Yersinia enterocolitica, pyochelin in Pseudomonas aeruginosa, and mycobactin in Mycobacterium tuberculosis. In bacteria salicylate is derived from chorismate in two steps, via isochorismate, as described in this pathway. Salicylate is also important in plants, where it induces flowering and is involved in resistance against pathogen infection through the systematic acquired resistance mechanism [PMID 15283665, 12873532]. While plants can make salicylate in more than one pathway (see salicylate biosynthesis II), genetic studies in Arabidopsis have shown that the bulk of salicylate is produced from chorismate [PMID 11734859]. In poplar, in contrast, it appears that the majority of salicylate is produced from the phenylpropanoid pathway [PMID 19996170, 16945088] (see salicylate biosynthesis III), however, an ICS enzyme from poplar is capable of increased SA production in Arabidopsis mutants that have reduced SA biosynthesis [PMID 19996170].

Reaction steps:
1. chorismate <=> isochorismate (EC 5.4.4.2; ISOCHORSYN-RXN)
   enzyme: isochorismate synthase [Arabidopsis thaliana], encoded by ICS2 (AT1G18870), ICS1 (AT1G74710)
   enzyme: isochorismate synthase [Rubia tinctorum], gene not recorded. Note: Two isoforms were purified from elicited cell cultures of Rubia tinctorum. Anthraquinone biosynthesis in Rubia tinctorum was elicited by oomycete Pythium aphanidermatum. Within 24 hours, it was found that alizarin content of the cells was doubled, and that was coupled by a five-fold increase in isochorismate synthase activity. The two isoforms have very similar catalytic properties.
   enzyme: isochorismate synthase [Populus trichocarpa], encoded by ICS; evidence: PMID 19996170. Note: The PtiICS enzyme can complement an entC mutant in E.coli and a sid2-2 mutant in Arabidopsis demonstrating its ability to act as an isochorismate synthase. In addition, a truncated form of the protein that lacked it chloroplastic targetting signal is unable to complement the sid2-2 mutant suggesting that this enzyme is involved in plastidic isochorismate production. Interestingly, throughout many different species and hybrids of poplar, there is evidence for a high degree of alternative splicing of the ICS transcript, which leads to the generation of non-productive transcripts and reduced isochorismate activity. The importance of this regulatory mechanism (which is not observed in Arabidopsis) is still under investigation. One hypothesis is that it may be advantageous for the regulation of SA production to be decoupled from ICS activity in poplar.
   enzyme: isochorismate synthase [Catharanthus roseus], encoded by ICS; evidence: PMID 9952467. Note: Two isoforms of isochorismate synthase have been purified from C. roseus. Isoform I and II have an activity ratio of 1:2. Both isoforms have the same molecular weight on PAGE gel, and they have similar biochemical charateristics. cDNA of isoform II has been cloned.
2. isochorismate => salicylate + pyruvate (EC 4.2.99.21; RXN-1981)
   no enzyme is linked to this step in the database

Genes (3): ICS2, ICS1, ICS
